Relations of Homo sapiens uracil in Recon X, through Pathway Commons
These relations were computed from reaction records, so a cited paper may support only one of the underlying steps.

uracil is produced from 2'-deoxyuridine [PMID 1590793, 6087295, 7284378, 7488099, 9305963, 11278417 and 3 more]; 5,6-dihydrouracil [PMID 1260500, 1512248, 8221682]; cytosine; uridine [PMID 7488099, 11278417, 12084455, 12849978, 19291308].
uracil is used to produce 2'-deoxyuridine [PMID 1590793, 6087295, 7284378, 7488099, 9305963, 11278417 and 3 more]; 5,6-dihydrouracil [PMID 1260500, 1512248, 8083224, 8221682]; uridine [PMID 7488099, 11278417, 12084455, 12849978, 19291308].
uracil reacts with 2-deoxy-D-ribofuranose 1-phosphate(2-) [PMID 1590793, 6087295, 7284378, 7488099, 9305963, 11278417 and 3 more]; alpha-D-ribose 1-phosphate(2-) [PMID 7488099, 11278417, 12084455, 12849978, 19291308].